Organism: Alteromonadales bacterium TW-7
Source: RegPrecise 3
Regulator type: Transcription factor
Regulation mode: repressor
Size: 1 genes in 1 operons
Method: comparative genomics reconstruction; positions are relative to the first gene's start codon

Regulated operons:
- manP1. Site: AATTTGGAACGTTCTAATTA at -87 (score 6.2). Genes: manP1 (ATW7_00410): Predicted mannose transporter, GGP family.

Regulon: ManR1 regulon
Biological process: Mannosides utilization; Mannose utilization
Effector: Mannose
Regulator family: LacI
Regulator locus tag: ATW7_02272
Regulog: ManR1 - Alteromonadales
